A glycan

Properties
  Mass: 998.9
  Composition: (Gal)2 (Glc)1 (GlcNAc)1 (Neu5Ac)1

The glycan described above: LST c
KEGG glycan G11147
Also called: (Gal)2 (Glc)1 (GlcNAc)1 (Neu5Ac)1

References
  Masuda H et al. Substitution of amino acid residue in influenza A virus hemagglutinin affects recognition of sialyl-oligosaccharides containing N-glycolylneuraminic acid. FEBS Lett 464:71-4 (1999) PMID:10611486
  Kobata A. The third chains of living organisms--a trail of glycobiology that started from the third floor of building 4 in NIH. Arch Biochem Biophys 426:107-21 (2004) PMID:15158661
